Organism: Homo sapiens

Ligands in cell-cell communication lists:
1. VEGFA (Vascular endothelial growth factor A, long form): listed by Qiao 2014

Receptor: SEMA3F
Protein name: Semaphorin-3F